Differential targets of copy number-induced expression changes in key biochemical pathways between SCLC and NSCLC
Differential disruption of cell cycle pathways in small cell and non-small cell lung cancer. B P Coe, et al. Br J Cancer. 2006 Jun 19;94(12):1927-1935. PMC2361340, F5

Differential targets of copy number-induced expression changes in key biochemical pathways between SCLC and NSCLC. Strong PSCNA-induced expression differences were identified between SCLC and NSCLC in several key pro-proliferate pathways. Genes with increased expression in SCLC when compared to NSCLC are indicated in green, while genes with increased expression in NSCLC are indicated in red. Genes exhibiting a tumour suppressor like pattern of reduced expression as a result of frequent copy number loss in NSCLC are indicated in yellow. Genes added to the pathways for context but for which no expression differences were detected, are indicated in grey. Critical pathway nodes validated by real-time PCR are indicated with a *.

Text mining of the figure suggests these Homo sapiens genes: HMGB1, EGFR, DSCAM, MAPK9, TIAM1, KRAS, HSPH1, ING1, MAP3K4, SMAD4, STMN1, JUNB, ID2, CDKN2A, E2F2, NLK, SOX11, CDK4, KNTC1, CDK2, TCF4
Text mining of the figure suggests these Mus musculus genes: Hmgb1, Egfr, Dscam, Mapk9, Tiam1, Kras, Hsph1, Ing1, Map3k4, Smad4, Stmn1, Junb, Id2, Cdkn2a, Myc, E2f2, Nlk, Sox11, Cdk4, Kntc1, Cdk2, Tcf4
